Histidine metabolism in Escherichia coli str. K-12 substr. W3110
Subsystem of iY75_1357, a genome-scale metabolic model of Escherichia coli str. K-12 substr. W3110. It holds 1 reaction.

1. Urocanase, EC 4.2.1.49
   H2O + Urocanate -> 4-Imidazolone-5-propanoate  (cytosol) Closed in the default model.